Processing of DNA double-strand break ends

Organism: Homo sapiens
Source: Reactome R-HSA-5693607

Part of: HDR through Homologous Recombination (HRR) or Single Strand Annealing (SSA)

Homology directed repair (HDR) through homologous recombination (HRR) or single strand annealing (SSA) requires extensive resection of DNA double-strand break (DSB) ends (Thompson and Limoli 2003, Ciccia and Elledge 2010). The resection is performed in a two-step process, where the MRN complex (MRE11A:RAD50:NBN) and RBBP8 (CtIP) bound to BRCA1 initiate the resection. This step is regulated by the complex of CDK2 and CCNA (cyclin A), ensuring the initiation of HRR during S and G2 phases of the cell cycle, when sister chromatids are available. The initial resection is also regulated by ATM-mediated phosphorylation of RBBP8 and CHEK2-mediated phosphorylation of BRCA1 (Chen et al. 2008, Yun and Hiom 2009, Buis et al. 2012, Wang et al. 2013, Davies et al. 2015, Parameswaran et al. 2015). After the initial resection, DNA nucleases EXO1 and/or DNA2 perform long-range resection, which is facilitated by DNA helicases BLM or WRN, as well as BRIP1 (BACH1) (Chen et al. 2008, Nimonkar et al. 2011, Sturzenegger et al. 2014, Suhasini et al. 2011). The resulting long 3'-ssDNA overhangs are coated by the RPA heterotrimers (RPA1:RPA2:RPA3), which recruit ATR:ATRIP complexes to DNA DSBs and, in collaboration with RAD17:RFC and RAD9:HUS1:RAD1 complexes, and TOPBP1 and RHNO1, activate ATR signaling. Activated ATR phosphorylates RPA2 and activates CHEK1 (Cotta-Ramusino et al. 2011), both of which are necessary prerequisites for the subsequent steps in HRR and SSA.
Evidence (PubMed): 21325134, 23468639, 20965415, 22231403, 19357644, 18171670, 25659039, 21659603, 25558984, 25122754, 21240188

Steps in order:

Step 1. PIAS4 SUMOylates MDC1
PIAS4 SUMOylates MDC1 at lysine residue K1840. The exact timing and regulation of this modification is not known (Luo et al. 2012, Yin et al. 2012).
Reaction: 4 SUMO2:UBE2I + DNA DNA DSBs:p-MRN:p-S1981,Ac-K3016-ATM:KAT5:K63PolyUb-K14,K16,p-S139-H2AFX,Me2K21-HIST1H4A-Nucleosome:p-5T-MDC1:p-S102-WHSC1:RNF8:Zn2+:SUMO1:p-T4827-HERC2:UBE2N:UBE2V2:RNF168:PIAS4:p-S25,S1778-TP53BP1:p-5S,2T-BRCA1-A complex -> 4 UBE2I + DNA DNA DSBs:p-MRN:p-S1981,Ac-K3016-ATM:KAT5:K63PolyUb-K14,K16,p-S139-H2AFX,Me2K21-HIST1H4A-Nucleosome:SUMO2:K1840,p-5T-MDC1:p-S102-WHSC1:RNF8:Zn2+:SUMO1:p-T4827-HERC2:UBE2N:UBE2V2:RNF168:PIAS4:p-S25,S1778-TP53BP1:p-5S,2T-BRCA1-A complex
Location: nucleoplasm
Catalysed by: DNA DNA DSBs:p-MRN:p-S1981,Ac-K3016-ATM:KAT5:K63PolyUb-K14,K16,p-S139-H2AFX,Me2K21-HIST1H4A-Nucleosome:p-5T-MDC1:p-S102-WHSC1:RNF8:Zn2+:SUMO1:p-T4827-HERC2:UBE2N:UBE2V2:RNF168:PIAS4:p-S25,S1778-TP53BP1:p-5S,2T-BRCA1-A complex, SUMO transferase activity (active unit: PIAS4)
Where:
  SUMO2:UBE2I = complex of UBE2I-G93-SUMO2, SUMO2-C93-UBE2I
  UBE2I-G93-SUMO2: with S-(glycyl)-L-cysteine (Cys-Gly) at 93
  SUMO2-C93-UBE2I: with S-(glycyl)-L-cysteine (Cys-Gly) at 93
  DNA DNA DSBs:p-MRN:p-S1981,Ac-K3016-ATM:KAT5:K63PolyUb-K14,K16,p-S139-H2AFX,Me2K21-HIST1H4A-Nucleosome:p-5T-MDC1:p-S102-WHSC1:RNF8:Zn2+:SUMO1:p-T4827-HERC2:UBE2N:UBE2V2:RNF168:PIAS4:p-S25,S1778-TP53BP1:p-5S,2T-BRCA1-A complex = complex of DNA DNA DSBs:p-MRN:p-S1981,Ac-K3016-ATM:KAT5:K63PolyUb-K14,K16,p-S139-H2AFX,Me2K21-HIST1H4A-Nucleosome:p-5T-MDC1:p-S102-WHSC1:RNF8:Zn2+:SUMO1:p-T4827-HERC2:UBE2N:UBE2V2:RNF168:PIAS4:p-S25,S1778-TP53BP1, p-5S,2T-BRCA1-A Complex
  DNA DNA DSBs:p-MRN:p-S1981,Ac-K3016-ATM:KAT5:K63PolyUb-K14,K16,p-S139-H2AFX,Me2K21-HIST1H4A-Nucleosome:p-5T-MDC1:p-S102-WHSC1:RNF8:Zn2+:SUMO1:p-T4827-HERC2:UBE2N:UBE2V2:RNF168:PIAS4:p-S25,S1778-TP53BP1 = complex of p-S25,S1778-TP53BP1, DNA DSBs:p-MRN:p-S1981,Ac-K3016-ATM:KAT5:K63PolyUb-K14,K16,p-S139-H2AFX,Me2K21-HIST1H4A-Nucleosome:p-5T-MDC1:p-S102-WHSC1:RNF8:Zn2+:SUMO1:p-T4827-HERC2:UBE2N:UBE2V2:RNF168:PIAS4
  p-S25,S1778-TP53BP1: with O-phospho-L-serine at 25, O-phospho-L-serine at 1778
  DNA DSBs:p-MRN:p-S1981,Ac-K3016-ATM:KAT5:K63PolyUb-K14,K16,p-S139-H2AFX,Me2K21-HIST1H4A-Nucleosome:p-5T-MDC1:p-S102-WHSC1:RNF8:Zn2+:SUMO1:p-T4827-HERC2:UBE2N:UBE2V2:RNF168:PIAS4 = complex of DNA DSBs:p-MRN:p-S1981,Ac-K3016-ATM:KAT5:K63PolyUb-K14,K16,p-S139-H2AFX,Me2K21-HIST1H4A-Nucleosome:p-5T-MDC1:p-S102-WHSC1, RNF8:Zn2+:SUMO1:p-T4827-HERC2:UBE2N:UBE2V2, PIAS4, RNF168
  DNA DSBs:p-MRN:p-S1981,Ac-K3016-ATM:KAT5:K63PolyUb-K14,K16,p-S139-H2AFX,Me2K21-HIST1H4A-Nucleosome:p-5T-MDC1:p-S102-WHSC1 = complex of p-S102-WHSC1 (NSD2), DNA DSBs:p-MRN:p-S1981,Ac-K3016-ATM:KAT5:K63PolyUb-K14,K16,p-S139-H2AFX,Me2K21-HIST1H4A-Nucleosome:p-5T-MDC1
  p-S102-WHSC1 (NSD2): with O-phospho-L-serine at 102
  DNA DSBs:p-MRN:p-S1981,Ac-K3016-ATM:KAT5:K63PolyUb-K14,K16,p-S139-H2AFX,Me2K21-HIST1H4A-Nucleosome:p-5T-MDC1 = complex of p-5T-MDC1 homodimer, DNA DSBs:p-MRN:p-S1981,Ac-K3016-ATM:KAT5:K63PolyUb-K14,K16,p-S139-H2AFX,Me2K21-HIST1H4A-Nucleosome
  p-5T-MDC1 homodimer = complex of 2 p-5T-MDC1
  p-5T-MDC1: with O-phospho-L-threonine at 4, O-phospho-L-threonine at 699, O-phospho-L-threonine at 719, O-phospho-L-threonine at 752, O-phospho-L-threonine at 765
  DNA DSBs:p-MRN:p-S1981,Ac-K3016-ATM:KAT5:K63PolyUb-K14,K16,p-S139-H2AFX,Me2K21-HIST1H4A-Nucleosome = complex of DNA DSB:p-MRN:p-S1981,Ac-K3016-ATM:KAT5, K63PolyUb:K14,K16,p-S139-H2AFX,Me2K21-HIST1H4A-Nucleosome
  DNA DSB:p-MRN:p-S1981,Ac-K3016-ATM:KAT5 = complex of KAT5, DNA DSBs:p-MRN, p-S1981,Ac-K3016-ATM
  DNA DSBs:p-MRN = complex of DNA double-strand break ends, p-MRN
  p-MRN = complex of MRE11A, p-S343-NBN, RAD50
  p-S343-NBN: with O-phospho-L-serine at 343
  p-S1981,Ac-K3016-ATM: with O-phospho-L-serine at 1981, N6-acetyl-L-lysine at 3016
  K63PolyUb:K14,K16,p-S139-H2AFX,Me2K21-HIST1H4A-Nucleosome = complex of 2 Me2K21-HIST1H4 (H4C1), 2 Histone H2B, 2 HIST3H3 (H3-4), 2 Ub,gamma-H2AX
  Me2K21-HIST1H4 (H4C1): with N6,N6-dimethyl-L-lysine at 21
  Histone H2B = any of HIST1H2BK, HIST3H2BB, HIST1H2BA (H2BC1), HIST1H2BC (H2BC4), HIST1H2BD (H2BC5), HIST1H2BL, HIST1H2BN, HIST1H2BM, HIST1H2BB (H2BC3), HIST1H2BH (H2BC9), HIST1H2BO, HIST2H2BE, HIST1H2BJ, H2BFS (H2BC12L)
  Ub,gamma-H2AX: with O-phospho-L-serine at 140, ubiquitinylated lysine at 14, ubiquitinylated lysine at 16
  RNF8:Zn2+:SUMO1:p-T4827-HERC2:UBE2N:UBE2V2 = complex of RNF8:Zn2+:SUMO1:p-T4827-HERC2, UBC13:MMS2
  RNF8:Zn2+:SUMO1:p-T4827-HERC2 = complex of RNF8:Zn2+, p-T4827,SUMO1-HERC2
  RNF8:Zn2+ = complex of 2 Zn2+, 2 RNF8
  p-T4827,SUMO1-HERC2: with sumoylated lysine, O-phospho-L-threonine at 4827
  UBC13:MMS2 = complex of UBE2N(1-152), UBE2V2
  p-5S,2T-BRCA1-A Complex = complex of BRCC3, UIMC1, p-S406-ABRA1 (ABRAXAS1), BRE (BABAM2), p-5S-BRCA1:p-2T-BARD1, BABAM1
  p-S406-ABRA1 (ABRAXAS1): with O-phospho-L-serine at 406
  p-5S-BRCA1:p-2T-BARD1 = any of p-S988,S1387,S1423,S1457,S1524-BRCA1:p-T714,T734-BARD1, K6PolyUb,p-5S-BRCA1:K6PolyUb,p-2T-BARD1
  p-S988,S1387,S1423,S1457,S1524-BRCA1:p-T714,T734-BARD1 = complex of p-T714,T734-BARD1, p-5S-BRCA1
  p-T714,T734-BARD1: with O-phospho-L-threonine at 714, O-phospho-L-threonine at 734
  p-5S-BRCA1: with O-phospho-L-serine at 988, O-phospho-L-serine at 1387, O-phospho-L-serine at 1423, O-phospho-L-serine at 1457, O-phospho-L-serine at 1524
  K6PolyUb,p-5S-BRCA1:K6PolyUb,p-2T-BARD1 = complex of K6PolyUb,p-T714,T734-BARD1, K6PolyUb,p-5S-BRCA1
  K6PolyUb,p-T714,T734-BARD1: with ubiquitinylated lysine, O-phospho-L-threonine at 714, O-phospho-L-threonine at 734
  K6PolyUb,p-5S-BRCA1: with O-phospho-L-serine at 988, O-phospho-L-serine at 1387, O-phospho-L-serine at 1423, O-phospho-L-serine at 1457, O-phospho-L-serine at 1524, ubiquitinylated lysine
  DNA DNA DSBs:p-MRN:p-S1981,Ac-K3016-ATM:KAT5:K63PolyUb-K14,K16,p-S139-H2AFX,Me2K21-HIST1H4A-Nucleosome:SUMO2:K1840,p-5T-MDC1:p-S102-WHSC1:RNF8:Zn2+:SUMO1:p-T4827-HERC2:UBE2N:UBE2V2:RNF168:PIAS4:p-S25,S1778-TP53BP1:p-5S,2T-BRCA1-A complex = complex of p-5S,2T-BRCA1-A Complex, DNA DNA DSBs:p-MRN:p-S1981,Ac-K3016-ATM:KAT5:K63PolyUb-K14,K16,p-S139-H2AFX,Me2K21-HIST1H4A-Nucleosome:SUMO2:K1840,p-5T-MDC1:p-S102-WHSC1:RNF8:Zn2+:SUMO1:p-T4827-HERC2:UBE2N:UBE2V2:RNF168:PIAS4:p-S25,S1778-TP53BP1
  DNA DNA DSBs:p-MRN:p-S1981,Ac-K3016-ATM:KAT5:K63PolyUb-K14,K16,p-S139-H2AFX,Me2K21-HIST1H4A-Nucleosome:SUMO2:K1840,p-5T-MDC1:p-S102-WHSC1:RNF8:Zn2+:SUMO1:p-T4827-HERC2:UBE2N:UBE2V2:RNF168:PIAS4:p-S25,S1778-TP53BP1 = complex of p-S25,S1778-TP53BP1, DNA DSBs:p-MRN:p-S1981,Ac-K3016-ATM:KAT5:K63PolyUb-K14,K16,p-S139-H2AFX,Me2K21-HIST1H4A-Nucleosome:SUMO2:K1840,p-5T-MDC1:p-S102-WHSC1:RNF8:Zn2+:SUMO1:p-T4827-HERC2:UBE2N:UBE2V2:RNF168:PIAS4
  DNA DSBs:p-MRN:p-S1981,Ac-K3016-ATM:KAT5:K63PolyUb-K14,K16,p-S139-H2AFX,Me2K21-HIST1H4A-Nucleosome:SUMO2:K1840,p-5T-MDC1:p-S102-WHSC1:RNF8:Zn2+:SUMO1:p-T4827-HERC2:UBE2N:UBE2V2:RNF168:PIAS4 = complex of RNF8:Zn2+:SUMO1:p-T4827-HERC2:UBE2N:UBE2V2, PIAS4, RNF168, DNA DSBs:p-MRN:p-S1981,Ac-K3016-ATM:KAT5:K63PolyUb-K14,K16,p-S139-H2AFX,Me2K21-HIST1H4A-Nucleosome:SUMO2:K1840,p-5T-MDC1:p-S102-WHSC1
  DNA DSBs:p-MRN:p-S1981,Ac-K3016-ATM:KAT5:K63PolyUb-K14,K16,p-S139-H2AFX,Me2K21-HIST1H4A-Nucleosome:SUMO2:K1840,p-5T-MDC1:p-S102-WHSC1 = complex of p-S102-WHSC1 (NSD2), DNA DSBs:p-MRN:p-S1981,Ac-K3016-ATM:KAT5:K63PolyUb-K14,K16,p-S139-H2AFX,Me2K21-HIST1H4A-Nucleosome:SUMO2:K1840,p-5T-MDC1
  DNA DSBs:p-MRN:p-S1981,Ac-K3016-ATM:KAT5:K63PolyUb-K14,K16,p-S139-H2AFX,Me2K21-HIST1H4A-Nucleosome:SUMO2:K1840,p-5T-MDC1 = complex of SUMO2:K1840,p-5T-MDC1 dimer, DNA DSBs:p-MRN:p-S1981,Ac-K3016-ATM:KAT5:K63PolyUb-K14,K16,p-S139-H2AFX,Me2K21-HIST1H4A-Nucleosome
  SUMO2:K1840,p-5T-MDC1 dimer = complex of 2 SUMO2-K1840,p-5T-MDC1
  SUMO2-K1840,p-5T-MDC1: with O-phospho-L-threonine at 4, O-phospho-L-threonine at 699, O-phospho-L-threonine at 719, O-phospho-L-threonine at 752, O-phospho-L-threonine at 765, sumoylated lysine at 1840
Evidence (PubMed): 22635276, 22661230
Follows, from another pathway: CHEK2 phosphorylates BRCA1 (in Recruitment and ATM-mediated phosphorylation of repair and signaling proteins at DNA double strand breaks)
Next: step 2

Step 2. RNF4 ubiquitinates MDC1
SUMOylation of MDC1 by PIAS4 creates a docking site for RNF4, an E3 ubiquitin ligase. RNF4 binds to MDC1 specifically when SUMO2 is attached to lysine K1840 of MDC1. RNF4 polyubiquitinates MDC1 through ubiquitin lysine residue K48 cross-linking. RNF4-mediated ubiquitination targets MDC1 for degradation and causes dissociation of MDC1-bound proteins from DNA double-strand breaks (DSBs). While additional regulation steps may be involved, the activity of RNF4 is necessary for the initiation of resection of DNA ends at DSBs and progression of homologous recombination (Luo et al. 2012, Yin et al. 2012, Galanty et al. 2012).
Reaction: 6 Ubiquitin + DNA DNA DSBs:p-MRN:p-S1981,Ac-K3016-ATM:KAT5:K63PolyUb-K14,K16,p-S139-H2AFX,Me2K21-HIST1H4A-Nucleosome:SUMO2:K1840,p-5T-MDC1:p-S102-WHSC1:RNF8:Zn2+:SUMO1:p-T4827-HERC2:UBE2N:UBE2V2:RNF168:PIAS4:p-S25,S1778-TP53BP1:p-5S,2T-BRCA1-A complex -> UIMC1 + RNF168 + RNF8:Zn2+ + BRE (BABAM2) + p-5S-BRCA1:p-2T-BARD1 + BABAM1 + p-T4827,SUMO1-HERC2 + BRCC3 + p-S102-WHSC1 (NSD2) + p-S25,S1778-TP53BP1 + PIAS4 + DNA DSB:p-MRN:p-S1981,Ac-K3016-ATM:KAT5 + UBC13:MMS2 + p-S406-ABRA1 (ABRAXAS1) + K63PolyUb:K14,K16,p-S139-H2AFX,Me2K21-HIST1H4A-Nucleosome + K48PolyUb:SUMO2:K1840,p-5T-MDC1 dimer
Location: nucleoplasm
Catalysed by: RNF4 homodimer, ubiquitin protein ligase activity (EC 2.3.2.-)
Where:
  Ubiquitin = any of RPS27A(1-76), UBA52(1-76), UBB(1-76), UBB(77-152), UBB(153-228), UBC(1-76), UBC(77-152), UBC(153-228), UBC(229-304), UBC(305-380), UBC(381-456), UBC(457-532), UBC(533-608), UBC(609-684)
  K48PolyUb:SUMO2:K1840,p-5T-MDC1 dimer = complex of 2 K48PolyUb,SUMO2-K1840,p-5T-MDC1
  K48PolyUb,SUMO2-K1840,p-5T-MDC1: with O-phospho-L-threonine at 4, O-phospho-L-threonine at 699, O-phospho-L-threonine at 719, O-phospho-L-threonine at 752, O-phospho-L-threonine at 765, sumoylated lysine at 1840, ubiquitinylated lysine
  RNF4 homodimer = complex of 2 RNF4
Evidence (PubMed): 22635276, 22661229, 22661230
Next: step 4, step 7

Step 3. SIRT6 deacetylates RBBP8
Deacteylation of RBBP8 (CtIP) upon DNA damage is dependent on SIRT6 protein lysine deacetylase and positively regulated by Lamin A (LMNA), where LMNA is thought to facilitate localization of SIRT6 to damaged DNA (Ghosh et al. 2015). SIRT6 depletion is associated with increased acetylateion of RBBP8 and impaired DNA repair (Cagnetta et al. 2018). Increased level of SIRT6 correlates with deacetylation of RBBP8 (Wang et al. 2022).
Reaction: Ac-K-RBBP8 homotetramer + 4 NAD -> 4 NAM + RBBP8 homotetramer + 4 2'-O-acetyl-ADP-ribose
Location: nucleoplasm
Catalysed by: SIRT6, NAD-dependent protein lysine deacetylase activity (EC 2.3.1.286)
Where:
  Ac-K-RBBP8 homotetramer = complex of 4 Ac-K-RBBP8
  Ac-K-RBBP8: with N6-acetyl-L-lysine
  NAM = nicotinamide
  RBBP8 homotetramer = complex of 4 RBBP8
  2'-O-acetyl-ADP-ribose = 2''-O-acetyl-ADP-D-ribose(2-)
Evidence (PubMed): 26549451, 29025907, 36172813
Next: step 4
Leads on, in another pathway, to: HDR through MMEJ (alt-NHEJ); MRN complex binds RBBP8 (in HDR through MMEJ (alt-NHEJ))

Step 4. MRN complex binds CDK2 and RBBP8
In the S/G2 phase of the cell cycle, CDK2:CCNA (CDK2:cyclin A) complex and CtIP (RBBP8) are recruited to DNA double-strand breaks (DSBs) by the MRN complex. RBBP8 interacts with NBN (NBS1) and RAD50 subunits, while CDK2:CCNA interacts with the MRE11A subunit of the complex (Buis et al. 2012). RBBP8 functions as a homotetramer (Davies et al. 2015).
Reaction: DNA DSB:p-MRN:p-S1981,Ac-K3016-ATM:KAT5 + RBBP8 homotetramer + CCNA:p-T160-CDK2 -> DNA DSBs:p-MRN:p-S1981,Ac-K3016-ATM:KAT5:CCNA:p-T160-CDK2:RBBP8
Location: nucleoplasm
Where:
  CCNA:p-T160-CDK2 = complex of p-T160-CDK2, CCNA
  p-T160-CDK2: with O-phospho-L-threonine at 160
  CCNA = any of CCNA1, CCNA2
  DNA DSBs:p-MRN:p-S1981,Ac-K3016-ATM:KAT5:CCNA:p-T160-CDK2:RBBP8 = complex of DNA DSB:p-MRN:p-S1981,Ac-K3016-ATM:KAT5, RBBP8 homotetramer, CCNA:p-T160-CDK2
Evidence (PubMed): 22231403, 25558984
Next: step 5

Step 5. CDK2 phosphorylates RBBP8
CDK2, in complex with cyclin A (CCNA), phosphorylates RBBP8 (CtIP) on serine residue S327 and threonine residue T847. Residue T847 is conserved in the yeast ortholog of CtIP, Sae2, and phosphorylation of T847 increases CtIP activity in DNA end resection. Serine S327 phosphorylation enables CtIP to bind BRCA1 (Buis et al. 2012).
Reaction: 8 ATP + DNA DSBs:p-MRN:p-S1981,Ac-K3016-ATM:KAT5:CCNA:p-T160-CDK2:RBBP8 -> 8 ADP + CCNA:p-T160-CDK2 + DNA DSBs:p-MRN:p-S327,T847-RBBP8:p-S1981,Ac-K3016-ATM:KAT5
Location: nucleoplasm
Catalysed by: DNA DSBs:p-MRN:p-S1981,Ac-K3016-ATM:KAT5:CCNA:p-T160-CDK2:RBBP8, protein serine/threonine kinase activity (active unit: CCNA:p-T160-CDK2) (EC 2.7.11.-)
Where:
  DNA DSBs:p-MRN:p-S327,T847-RBBP8:p-S1981,Ac-K3016-ATM:KAT5 = complex of DNA DSB:p-MRN:p-S1981,Ac-K3016-ATM:KAT5, p-S327,T847-RBBP8 homotetramer
  p-S327,T847-RBBP8 homotetramer = complex of 4 p-S327,T847-RBBP8
  p-S327,T847-RBBP8: with O-phospho-L-serine at 327, O-phospho-L-threonine at 847
Evidence (PubMed): 22231403
Next: step 6

Step 6. ATM phosphorylates RBBP8
CDK2-mediated phosphorylation of RBBP8 (CtIP) triggers ATM-mediated phosphorylation of RBBP8 on several ATM consensus SQ/TQ sites. The ATM phosphorylation site at threonine residue T859 of RBBP8 is evolutionarily conserved and seems to be particularly important for the RBBP8-promoted resection of DNA double-strand break (DSB) ends (Wang et al. 2013).
Reaction: 4 ATP + DNA DSBs:p-MRN:p-S327,T847-RBBP8:p-S1981,Ac-K3016-ATM:KAT5 -> 4 ADP + DNA DSBs:p-MRN:p-S327,T847,T859-RBBP8:p-S1981,Ac-K3016-ATM:KAT5
Location: nucleoplasm
Catalysed by: DNA DSBs:p-MRN:p-S327,T847-RBBP8:p-S1981,Ac-K3016-ATM:KAT5, protein serine/threonine kinase activity (active unit: p-S1981,Ac-K3016-ATM) (EC 2.7.11.-)
Where:
  DNA DSBs:p-MRN:p-S327,T847,T859-RBBP8:p-S1981,Ac-K3016-ATM:KAT5 = complex of DNA DSB:p-MRN:p-S1981,Ac-K3016-ATM:KAT5, p-S327,T847,T859-RBBP8 homotetramer
  p-S327,T847,T859-RBBP8 homotetramer = complex of 4 p-S327,T847,T859-RBBP8
  p-S327,T847,T859-RBBP8: with O-phospho-L-serine at 327, O-phospho-L-threonine at 847, O-phospho-L-threonine at 859
Evidence (PubMed): 23468639
Next: step 7

Step 7. BRCA1 binds phosphorylated RBBP8
BRCA1:BARD1 complex binds RBBP8 (CtIP) phosphorylated by CDK2 at DNA double-strand breaks (DSBs), thus forming the so-called BRCA1-C complex. As active CDK2 in complex with CCNA (cyclin A) exists only in the S and G2 phases of the cell cycle, this limits the formation of BRCA1 complex with RBBP8 and the consequent initiation of homologous recombination to S and G2 phases, when the genome is duplicated and sister chromatids are available (Chen et al. 2008, Yun and Hiom 2009). Dissociation of the BRCA1-A complex is necessary for BRCA1 to be able to bind RBBP8 (Coleman and Greenberg 2011). Phosphorylation of BRCA1 by CHEK2 also contributes to the initiation of homologous recombination, with this phosphorylation similarly serving as a molecular clock (Parameswaran et al. 2015).
Reaction: p-5S-BRCA1:p-2T-BARD1 + DNA DSBs:p-MRN:p-S327,T847,T859-RBBP8:p-S1981,Ac-K3016-ATM:KAT5 -> DNA DSBs:p-MRN:p-S1981,Ac-K3016-ATM:KAT5:p-BRCA1-C complex
Location: nucleoplasm
Where:
  DNA DSBs:p-MRN:p-S1981,Ac-K3016-ATM:KAT5:p-BRCA1-C complex = complex of BRCA1-C complex, DNA DSB:p-MRN:p-S1981,Ac-K3016-ATM:KAT5
  BRCA1-C complex = complex of p-5S-BRCA1:p-2T-BARD1, p-S327,T847,T859-RBBP8 homotetramer
Evidence (PubMed): 19357644, 18171670, 21335604, 25659039
Next: step 8

Step 8. Initial resection of double-strand break ends
In order for repair of the DNA double-strand breaks to occur through homologous recombination or single strand annealing, the 5' ends of the break must first be resected to produce 3' overhanging single stranded DNA (ssDNA) that can subsequently invade homologous duplex DNA (e.g. in the sister chromatid) (Thompson et al. 2001, Kolpashchikov et al. 2001). The MRE11A component of the MRN complex possesses endonuclease activity (Trujillo et al. 1998, Hopfner et al. 2002) that is activated by binding of RBBP8 (CtIP) and BRCA1, in the presence of Mn2+ or Mg2+ ions (Sartori et al. 2007, Yun and Hiom 2009).
Reaction: DNA DSBs:p-MRN:p-S1981,Ac-K3016-ATM:KAT5:p-BRCA1-C complex + H2O -> 3' short overhanging ssDNA-DSBs:p-MRN:p-S1981,Ac-K3016-ATM:KAT5:BRCA1-C complex + dNTP
Location: nucleoplasm
Catalysed by: DNA DSBs:p-MRN:p-S1981,Ac-K3016-ATM:KAT5:p-BRCA1-C complex, DNA endonuclease activity (active unit: MRE11A)
Where:
  3' short overhanging ssDNA-DSBs:p-MRN:p-S1981,Ac-K3016-ATM:KAT5:BRCA1-C complex = complex of BRCA1-C complex, 3' short overhanging ssDNA-DSBs:p-MRN:p-S1981,Ac-K3016-ATM:KAT5
  3' short overhanging ssDNA-DSBs:p-MRN:p-S1981,Ac-K3016-ATM:KAT5 = complex of KAT5, p-S1981,Ac-K3016-ATM, 3' short overhanging ssDNA-DSBs:p-MRN
  3' short overhanging ssDNA-DSBs:p-MRN = complex of p-MRN, 3' short overhanging ssDNA-DSBs
  dNTP = 2'-deoxyribonucleoside triphosphate
Evidence (PubMed): 19357644, 17965729, 9705271, 12152085, 11376695, 11139606
Next: step 9

Step 9. EXO1 or DNA2 in complex with BLM or WRN binds initially resected DNA DSBs along with BRIP1 recruitment
After the initial resection of DNA double-strand breaks (DSBs) by MRE11A and RBBP8 (CtIP), which creates short 3' ssDNA overhangs, a DNA exonuclease EXO1 or a DNA endonuclease DNA2 is recruited to perform long-range resection of DNA DSBs. The redundant function of EXO1 and DNA2 in resection of DNA DSBs is conserved in yeast (Zhu et al. 2008). BLM, the Bloom syndrome helicase, acts as an activator of DNA2 catalytic activity (Nimonkar et al. 2011) and increases affinity of EXO1 for DNA ends (Nimonkar et al. 2008). BLM directly interacts with the MRN complex, which can assist recruitment of either DNA2 or EXO1 to DNA DSBs (Nimonkar et al. 2011). EXO1 can also be recruited to DNA DSBs through its interaction with RBBP8 (CtIP) (Eid et al. 2010, Nimonkar et al. 2011). Another DNA helicase, WRN (Werner syndrome helicase) can function redundantly with BLM to facilitate/activate EXO1- or DNA2-mediated long range resection of DNA DSBs (Sturzenegger et al. 2014).
A DNA helicase BRIP1 (also known as BACH1 or FANCJ) is recruited to DNA DSBs through its interaction with BRCA1 (Cantor et al. 2001) and BLM (Suhasini et al. 2011, Suhasini and Brosh 2012). BRIP1 promotes DNA end processing events that stimulate recruitment of the RPA complex and RAD51 (Xie et al. 2012). The interaction with BRCA1 requires BRIP1 to be phosphorylated on serine residue S990 in a cell cycle-dependent manner (Yu et al. 2003). BRIP1 also has to be acetylated on lysine residue K1249 to be functional (Xie et al. 2012).
Reaction: 3' short overhanging ssDNA-DSBs:p-MRN:p-S1981,Ac-K3016-ATM:KAT5:BRCA1-C complex + p-S990,Ac-K1249-BRIP1 + EXO1,DNA2:BLM,WRN -> 3' short overhanging ssDNA-DSBs:p-MRN:p-S1981,Ac-K3016-ATM:KAT5:BRCA1-C complex:EXO1,DNA2:BLM,WRN:p-S990,Ac-K1249-BRIP1
Location: nucleoplasm
Where:
  p-S990,Ac-K1249-BRIP1: with O-phospho-L-serine at 990, N6-acetyl-L-lysine at 1249
  EXO1,DNA2:BLM,WRN = any of DNA2:BLM:TOP3A:RMI1:RMI2, EXO1:BLM,WRN, DNA2:WRN
  DNA2:BLM:TOP3A:RMI1:RMI2 = complex of dna2 endonuclease, BTRR complex
  BTRR complex = complex of BLM, RMI2, TOP3A, RMI1
  EXO1:BLM,WRN = complex of BLM,WRN, EXO1
  BLM,WRN = any of BLM, WRN
  DNA2:WRN = complex of dna2 endonuclease, WRN
  3' short overhanging ssDNA-DSBs:p-MRN:p-S1981,Ac-K3016-ATM:KAT5:BRCA1-C complex:EXO1,DNA2:BLM,WRN:p-S990,Ac-K1249-BRIP1 = complex of 3' short overhanging ssDNA-DSBs:p-MRN:p-S1981,Ac-K3016-ATM:KAT5:BRCA1-C complex, p-S990,Ac-K1249-BRIP1, EXO1,DNA2:BLM,WRN
Evidence (PubMed): 21325134, 22024395, 16153896, 21052091, 14576433, 18805091, 18971343, 25122754, 22792074, 11301010, 21240188
Next: step 10

Step 10. Long-range resection of DNA DSBs by EXO1 or DNA2
DNA nucleases EXO1 and DNA2 function redundantly in yeast (Zhu et al. 2008) and humans (Nimonkar et al. 2011) in long-range resection of DNA double-strand breaks (DSBs). Both DNA nucleases act after short 3' ssDNA overhangs are created by the initial resection of DNA DSBs mediated by MRE11A and RBBP8 (CtIP). The roles of BLM (Bloom syndrome helicase) and WRN (Werner syndrome helicase) in facilitation of EXO1- or DNA2-mediated resection of DNA DSBs are also redundant.
EXO1 possesses an intrinsic 5'->3' exonuclease activity. The ATPase activity of BLM DNA helicase is not required for EXO1 catalytic activity, but BLM increases the affinity of EXO1 for DNA ends (Nimonkar et al. 2008). WRN can also positively affect EXO1 exonuclease activity, although the mechanism is not clear (Sturzenegger et al. 2014).
The DNA endonuclease DNA2 has to form a complex with either BLM (Nimonkar et al. 2011) or WRN (Sturzenegger et al. 2014) in order to perform a 5'->3' directed resection of DNA DSBs. BLM forms an evolutionarily conserved complex with TOP3A, RMI1 and RMI2, known as the STR complex in yeast (Zhu et al. 2008) and the BTB or BTRR complex in humans. The entire BTRR complex participates in the activation of DNA2-mediated resection of DNA DSBs (Sturzenegger et al. 2014).
While ATR signaling may be detectable in the absence of long-range resection of DNA DSBs by EXO1 or DNA2 (Eid et al. 2010), EXO1 or DNA2 activity may be necessary to achieve biologically meaningful level of ATR activation (Gravel et al. 2008).
BRIP1 (BACH1, FANCJ) is a DNA helicase recruited to DNA DSBs by interaction with BRCA1 (Cantor et al. 2001) and BLM (Suhasini et al. 2011). BRIP1 is necessary for BRCA1-mediated homology-directed repair of DNA DSBs, and BRIP1 loss-of-function mutations are found in familial breast cancer (Cantor et al. 2001, Litman et al. 2005). The exact role of BRIP1 in DNA repair is not completely clear. BRIP1 is needed for the successful formation of RPA foci and, subsequently, RAD51 foci (Xie et al. 2012). The available evidence suggest that it cooperates with BLM in unwinding of DNA DSBs during resection (Suhasini et al. 2011, Sarkies et al. 2012), and may be especially important for unwinding of DNA that contains oxidative damage (Suhasini et al. 2009).
Reaction: 3' short overhanging ssDNA-DSBs:p-MRN:p-S1981,Ac-K3016-ATM:KAT5:BRCA1-C complex:EXO1,DNA2:BLM,WRN:p-S990,Ac-K1249-BRIP1 + H2O -> 3' overhanging ssDNA-DSBs:p-MRN:p-S1981,Ac-K3016-ATM:KAT5:BRCA1-C complex:EXO1,DNA2:BLM,WRN:p-S990,Ac-K1249-BRIP1 + dNTP
Location: nucleoplasm
Catalysed by: 3' short overhanging ssDNA-DSBs:p-MRN:p-S1981,Ac-K3016-ATM:KAT5:BRCA1-C complex:EXO1,DNA2:BLM,WRN:p-S990,Ac-K1249-BRIP1, DNA nuclease activity
Where:
  3' overhanging ssDNA-DSBs:p-MRN:p-S1981,Ac-K3016-ATM:KAT5:BRCA1-C complex:EXO1,DNA2:BLM,WRN:p-S990,Ac-K1249-BRIP1 = complex of p-S990,Ac-K1249-BRIP1, BRCA1-C complex, 3' overhanging ssDNA-DSBs:p-MRN:p-S1981,Ac-K3016-ATM:KAT5, EXO1,DNA2:BLM,WRN
  3' overhanging ssDNA-DSBs:p-MRN:p-S1981,Ac-K3016-ATM:KAT5 = complex of KAT5, 3' overhanging ssDNA-DSBs:p-MRN, p-S1981,Ac-K3016-ATM
  3' overhanging ssDNA-DSBs:p-MRN = complex of 3' overhanging DNA at resected DSB ends, p-MRN
Evidence (PubMed): 21325134, 19419957, 16153896, 21052091, 18923075, 18805091, 22021381, 18971343, 25122754, 22792074, 21240188, 11301010
Next: step 12

Step 11. PPP4C:PPP4R2 dephosphorylates RPA2
The protein serine/threonine phosphatase complex composed of a catalytic subunit PPP4C (PP4C) and a regulatory subunit PPP4R2 (PP4R2) dephosphorylates serine S33 of the RPA2 subunit of the RPA heterotrimer. By regulating the availability of unphosphorylated RPA2, PPP4C:PPP4R2 phosphatase regulates the progression of the homologous recombination repair of DNA double-strand breaks and the duration of ATR checkpoint signaling (Lee et al. 2010).
Reaction: p-RPA heterotrimer + H2O -> RPA heterotrimer + Pi
Location: nucleoplasm
Catalysed by: PPP4C:PPP4R2, protein serine/threonine phosphatase activity (EC 3.1.3.16)
Where:
  p-RPA heterotrimer = complex of RPA1, p-S33-RPA2, RPA3
  p-S33-RPA2: with O-phospho-L-serine at 33
  RPA heterotrimer = complex of RPA2, RPA1, RPA3
  PPP4C:PPP4R2 = complex of PPP4C, PPP4R2
Evidence (PubMed): 20154705
Follows, from another pathway: RAD51 binds BRCA2 at resected DNA DSBs (in Presynaptic phase of homologous DNA pairing and strand exchange)
Next: step 12

Step 12. Association of RPA complexes with ssDNA at resected DNA DSBs
Human replication protein A (RPA) is a single-stranded DNA (ssDNA) binding protein complex required for DNA replication, recombination, and repair. RPA is a stable heterotrimer consisting of subunits with molecular masses of 14, 32 and 70 kDa (p14, p32 and p70, respectively). Association of RPA with ssDNA is thought to contribute to both the protection and removal of secondary structure from single-stranded DNA (ssDNA) (McIlwraith et al. 2000). The RPA complexes coat 3'-ssDNA overhangs generated by RBBP8 (CtIP)-initiated long-range resection of DNA double-strand breaks (DSBs) (Sartori et al. 2007, Chen et al. 2008).
Reaction: 3' overhanging ssDNA-DSBs:p-MRN:p-S1981,Ac-K3016-ATM:KAT5:BRCA1-C complex:EXO1,DNA2:BLM,WRN:p-S990,Ac-K1249-BRIP1 + RPA heterotrimer -> RPA:3' overhanging ssDNA-DSBs:p-MRN:p-S1981,Ac-K3016-ATM:KAT5:BRCA1-C complex:EXO1,DNA2:BLM,WRN:p-S990,Ac-K1249-BRIP1
Location: nucleoplasm
Where:
  RPA:3' overhanging ssDNA-DSBs:p-MRN:p-S1981,Ac-K3016-ATM:KAT5:BRCA1-C complex:EXO1,DNA2:BLM,WRN:p-S990,Ac-K1249-BRIP1 = complex of 3' overhanging ssDNA-DSBs:p-MRN:p-S1981,Ac-K3016-ATM:KAT5:BRCA1-C complex:EXO1,DNA2:BLM,WRN:p-S990,Ac-K1249-BRIP1, RPA heterotrimer
Evidence (PubMed): 17965729, 18171670, 11080452
Next: step 13

Step 13. Binding of ATR:ATRIP to RPA at resected DNA DSBs
ATR (ATM- and rad3-related) kinase is an essential checkpoint factor in human cells constitutively associated with ATRIP (ATR-interacting protein). The ATR:ATRIP complex binds RPA complex (RPA1:RPA2:RPA3) associated with ssDNA at resected DNA double-strand breaks (DSBs). Complex formation is primarily mediated by physical interaction between ATRIP and RPA1 (Zou and Elledge 2003, Jazayeri et al. 2006).
Reaction: ATR:ATRIP + RPA:3' overhanging ssDNA-DSBs:p-MRN:p-S1981,Ac-K3016-ATM:KAT5:BRCA1-C complex:EXO1,DNA2:BLM,WRN:p-S990,Ac-K1249-BRIP1 -> ATR:ATRIP:RPA:3' overhanging ssDNA-DSBs:p-MRN:p-S1981,Ac-K3016-ATM:KAT5:BRCA1-C complex:EXO1,DNA2:BLM,WRN:p-S990,Ac-K1249-BRIP1
Location: nucleoplasm
Where:
  ATR:ATRIP = complex of ATRIP, ATR
  ATR:ATRIP:RPA:3' overhanging ssDNA-DSBs:p-MRN:p-S1981,Ac-K3016-ATM:KAT5:BRCA1-C complex:EXO1,DNA2:BLM,WRN:p-S990,Ac-K1249-BRIP1 = complex of ATR:ATRIP, RPA:3' overhanging ssDNA-DSBs:p-MRN:p-S1981,Ac-K3016-ATM:KAT5:BRCA1-C complex:EXO1,DNA2:BLM,WRN:p-S990,Ac-K1249-BRIP1
Evidence (PubMed): 16327781, 12791985
Next: step 14

Step 14. ATR activation at DNA DSBs
ATR:ATRIP complex is recruited to resected DNA double-strand breaks (DSBs) via interaction with the RPA complex that coats single strand DNA (ssDNA) 3'-overhangs, but this is not sufficient for ATR to become catalytically active. ATR kinase activity requires the presence of the RAD17:RFC complex, RAD9:HUS1:RAD1 (9-1-1) complex and TOPBP1. RAD17:RFC loads RAD9:HUS1:RAD1 onto junctions of single strand and double-strand DNA (ssDNA-dsDNA junctions), present at resected DNA DSBs (Bermudez et al. 2003, reviewed by Sancar et al. 2004). TOPBP1 binds the C-terminal tail of RAD9, and is thus brought in the proximity of ATR, where it can activate it (Kumagai et al. 2006, Delacroix et al. 2007). The interaction of TOPBP1 and RBBP8 (CtIP) also contributes to TOPBP1 loading (Ramirez-Lugo et al. 2011). Phosphorylation of ATR at threonine residue T1989 may create a binding site for the BRCT domains of TOPBP1 (Liu et al. 2011). It is not clear whether T1989 of ATR is phosphorylated through autophosphorylation (Liu et al. 2011), as it does not conform to the SQ/TQ consensus, or by another kinase (Liu et al. 2013). RHNO1 (RHINO) protein simultaneously binds RAD9:HUS1:RAD1 complex and TOPBP1 and is required for the full catalytic activation of ATR (Cotta-Ramusino et al. 2011).
Reaction: RHNO1 + ATR:ATRIP:RPA:3' overhanging ssDNA-DSBs:p-MRN:p-S1981,Ac-K3016-ATM:KAT5:BRCA1-C complex:EXO1,DNA2:BLM,WRN:p-S990,Ac-K1249-BRIP1 + TOPBP1 + RAD17:RFC + 9-1-1 complex -> ATR:ATRIP:RPA:3' overhanging ssDNA-DSBs:p-MRN:p-S1981,Ac-K3016-ATM:KAT5:BRCA1-C complex:EXO1,DNA2:BLM,WRN:p-S990,Ac-K1249-BRIP1:RAD17:RFC:RAD9:HUS1:RAD1:RHNO1:TOPBP1
Location: nucleoplasm
Where:
  RAD17:RFC = complex of RFC3, RFC5, RFC2, RFC4, RAD17
  9-1-1 complex = complex of RAD9, HUS1, RAD1
  RAD9 = any of RAD9A, RAD9B
  ATR:ATRIP:RPA:3' overhanging ssDNA-DSBs:p-MRN:p-S1981,Ac-K3016-ATM:KAT5:BRCA1-C complex:EXO1,DNA2:BLM,WRN:p-S990,Ac-K1249-BRIP1:RAD17:RFC:RAD9:HUS1:RAD1:RHNO1:TOPBP1 = complex of RHNO1, ATR:ATRIP:RPA:3' overhanging ssDNA-DSBs:p-MRN:p-S1981,Ac-K3016-ATM:KAT5:BRCA1-C complex:EXO1,DNA2:BLM,WRN:p-S990,Ac-K1249-BRIP1, TOPBP1, RAD17:RFC, 9-1-1 complex
Evidence (PubMed): 12578958, 21777809, 17575048, 15189136, 21263215, 16530042, 21659603, 23345434
Next: step 15
Leads on, in another pathway, to: ATR phosphorylates TP53 (in G2/M DNA damage checkpoint)

Step 15. ATR phosphorylates RPA2
Activated ATR phosphorylates the RPA2 subunit of the RPA complex on serine residue S33. Phosphorylation of RPA2 at S33 likely stimulates additional RPA2 phosphorylation on CDK sites (S23 and S29) and DNA-PKcs (PRKDC) sites (S4, S8 and S21). DNA damage-regulated phosphorylation of RPA2 plays an important role in the progression of homologous recombination-directed repair of DNA double-strand breaks (DSBs) (Anantha et al. 2007, Liu et al. 2012, Murphy et al. 2014)
Reaction: ATR:ATRIP:RPA:3' overhanging ssDNA-DSBs:p-MRN:p-S1981,Ac-K3016-ATM:KAT5:BRCA1-C complex:EXO1,DNA2:BLM,WRN:p-S990,Ac-K1249-BRIP1:RAD17:RFC:RAD9:HUS1:RAD1:RHNO1:TOPBP1 + ATP -> ADP + ATR:ATRIP:p-RPA:3' overhanging ssDNA-DSBs:p-MRN:p-S1981,Ac-K3016-ATM:KAT5:BRCA1-C complex:EXO1,DNA2:BLM,WRN:p-S990,Ac-K1249-BRIP1:RAD17:RFC:RAD9:HUS1:RAD1:RHNO1:TOPBP1
Location: nucleoplasm
Catalysed by: ATR:ATRIP:RPA:3' overhanging ssDNA-DSBs:p-MRN:p-S1981,Ac-K3016-ATM:KAT5:BRCA1-C complex:EXO1,DNA2:BLM,WRN:p-S990,Ac-K1249-BRIP1:RAD17:RFC:RAD9:HUS1:RAD1:RHNO1:TOPBP1, protein serine/threonine kinase activity (active unit: ATR:ATRIP) (EC 2.7.11.-)
Where:
  ATR:ATRIP:p-RPA:3' overhanging ssDNA-DSBs:p-MRN:p-S1981,Ac-K3016-ATM:KAT5:BRCA1-C complex:EXO1,DNA2:BLM,WRN:p-S990,Ac-K1249-BRIP1:RAD17:RFC:RAD9:HUS1:RAD1:RHNO1:TOPBP1 = complex of RHNO1, p-S990,Ac-K1249-BRIP1, TOPBP1, RAD17:RFC, EXO1,DNA2:BLM,WRN, 9-1-1 complex, ATR:ATRIP:p-RPA:3' overhanging ssDNA-DSBs:p-MRN:p-S1981,Ac-K3016-ATM:KAT5:BRCA1-C complex
  ATR:ATRIP:p-RPA:3' overhanging ssDNA-DSBs:p-MRN:p-S1981,Ac-K3016-ATM:KAT5:BRCA1-C complex = complex of ATR:ATRIP, p-RPA:3' overhanging ssDNA-DSBs:p-MRN:p-S1981,Ac-K3016-ATM:KAT5:BRCA1-C complex
  p-RPA:3' overhanging ssDNA-DSBs:p-MRN:p-S1981,Ac-K3016-ATM:KAT5:BRCA1-C complex = complex of BRCA1-C complex, 3' overhanging ssDNA-DSBs:p-MRN:p-S1981,Ac-K3016-ATM:KAT5, p-RPA heterotrimer
Evidence (PubMed): 17928296, 22977173, 25113031
Next: step 16
Leads on, in another pathway, to: Association of RAD52 with the RPA complex at resected DNA DSBs (in HDR through Single Strand Annealing (SSA))

Step 16. CHEK1 is recruited to resected DNA DSBs
The recruitment of CHEK1 (CHK1) to resected DNA double-strand breaks (DSBs) and activation by ATR-mediated phosphorylation requires the presence of CLSPN (claspin) and TIMELESS:TIPIN protein complex. TIPIN simultaneously interacts with the RPA2 subunit of the RPA complex and CLSPN, allowing CLSPN to stably associate with resected DNA DSBs (Kemp et al. 2010). Phosphorylation of CLSPN at threonine T916 and serine S945 is needed for CHEK1 binding (Kumagai et al. 2003, Clarke and Clarke 2005). CLSPN phosphorylation at these sites is independent of CHEK1 (Bennett et al. 2008). Casein kinase 1 (CK1) was proposed as a kinase responsible for CLSPN phosphorylation (Meng et al. 2011) but the exact mechanism of this modification has not been established.
ATR-mediated phosphorylation of RAD17 on serine residues S635 and S645 is implicated in CLSPN recruitment to resected DNA DSBs and CLSPN phosphorylation (Wang et al. 2006). Also, phosphorylation of the RPA2 subunit of the RPA complex positively contributes to CHEK1 activation (Liu et al. 2012).
Reaction: ATR:ATRIP:p-RPA:3' overhanging ssDNA-DSBs:p-MRN:p-S1981,Ac-K3016-ATM:KAT5:BRCA1-C complex:EXO1,DNA2:BLM,WRN:p-S990,Ac-K1249-BRIP1:RAD17:RFC:RAD9:HUS1:RAD1:RHNO1:TOPBP1 + p-T916,S945-CLSPN + TIMELESS:TIPIN + CHEK1 -> ATR:ATRIP:p-RPA:3' overhanging ssDNA-DSBs:p-MRN:p-S1981,Ac-K3016-ATM:KAT5:BRCA1-C complex:EXO1,DNA2:BLM,WRN:p-S990,Ac-K1249-BRIP1:RAD17:RFC:RAD9:HUS1:RAD1:RHNO1:TOPBP1:TIMELESS:TIPIN:p-T916,S945-CLSPN:CHEK1
Location: nucleoplasm
Where:
  p-T916,S945-CLSPN: with O-phospho-L-serine at 945, O-phospho-L-threonine at 916
  TIMELESS:TIPIN = complex of TIPIN, TIMELESS
  ATR:ATRIP:p-RPA:3' overhanging ssDNA-DSBs:p-MRN:p-S1981,Ac-K3016-ATM:KAT5:BRCA1-C complex:EXO1,DNA2:BLM,WRN:p-S990,Ac-K1249-BRIP1:RAD17:RFC:RAD9:HUS1:RAD1:RHNO1:TOPBP1:TIMELESS:TIPIN:p-T916,S945-CLSPN:CHEK1 = complex of RHNO1, p-S990,Ac-K1249-BRIP1, TOPBP1, p-T916,S945-CLSPN, RAD17:RFC, EXO1,DNA2:BLM,WRN, 9-1-1 complex, TIMELESS:TIPIN, CHEK1, ATR:ATRIP:p-RPA:3' overhanging ssDNA-DSBs:p-MRN:p-S1981,Ac-K3016-ATM:KAT5:BRCA1-C complex
Evidence (PubMed): 15707391, 20233725, 21680713, 22977173, 16885023, 12545175
Next: step 17

Step 17. Activation of CHEK1 at resected DNA DSBs
CHEK1 (Chk1) is a checkpoint kinase activated during genotoxic stress. CHEK1 activation at resected DNA double-strand breaks (DSBs) involves ATR-mediated phosphorylation of CHEK1 serine residues S317 and S345 in the presence of claspin (CLSPN), TOPBP1, RAD17:RFC complex, RAD9:HUS1:RAD1 complex, TIMELESS:TIPIN complex, RPA complex and RHNO1 (Liu et al. 2000, Zhao and Piwnica-Worms 2001, Kumagai and Dunphy 2003, Sorensen et al. 2004, Wang et al. 2006, Kemp et al. 2010, Cotta-Ramusino et al. 2011, Liu et al. 2012). Following phosphorylation, CHEK1 dissociates from chromatin and phosphorylates target proteins involved in S/G2 checkpoint activation and/or homologous recombination repair (Smits et al. 2006). CLSPN needs to interact with chromatin only transiently in order to facilitate CHEK1 activation (Lee et al. 2005).
Reaction: 2 ATP + ATR:ATRIP:p-RPA:3' overhanging ssDNA-DSBs:p-MRN:p-S1981,Ac-K3016-ATM:KAT5:BRCA1-C complex:EXO1,DNA2:BLM,WRN:p-S990,Ac-K1249-BRIP1:RAD17:RFC:RAD9:HUS1:RAD1:RHNO1:TOPBP1:TIMELESS:TIPIN:p-T916,S945-CLSPN:CHEK1 -> 2 ADP + p-S317,S345-CHEK1 + ATR:ATRIP:p-RPA:3' overhanging ssDNA-DSBs:p-MRN:p-S1981,Ac-K3016-ATM:KAT5:BRCA1-C complex:EXO1,DNA2:BLM,WRN:p-S990,Ac-K1249-BRIP1:RAD17:RFC:RAD9:HUS1:RAD1:RHNO1:TOPBP1 + p-T916,S945-CLSPN + TIMELESS:TIPIN
Location: nucleoplasm
Catalysed by: ATR:ATRIP:p-RPA:3' overhanging ssDNA-DSBs:p-MRN:p-S1981,Ac-K3016-ATM:KAT5:BRCA1-C complex:EXO1,DNA2:BLM,WRN:p-S990,Ac-K1249-BRIP1:RAD17:RFC:RAD9:HUS1:RAD1:RHNO1:TOPBP1:TIMELESS:TIPIN:p-T916,S945-CLSPN:CHEK1, protein serine/threonine kinase activity (active unit: ATR:ATRIP) (EC 2.7.11.-)
Where:
  p-S317,S345-CHEK1: with O-phospho-L-serine at 317, O-phospho-L-serine at 345
Evidence (PubMed): 10859164, 16360315, 16148040, 20233725, 22977173, 11390642, 16885023, 21659603, 15190204, 12545175
Leads on, in another pathway, to: CHEK1 phosphorylates TP53 (in G2/M DNA damage checkpoint); CHEK1 phosphorylates BRCA2 (in Presynaptic phase of homologous DNA pairing and strand exchange); CHEK1 phosphorylates RAD51 (in Presynaptic phase of homologous DNA pairing and strand exchange)

Participating genes (80): ABRAXAS1, ATM, ATR, ATRIP, BABAM1, BABAM2, BARD1, BLM, BRCA1, BRCC3, BRIP1, CCNA1, CCNA2, CDK2, CHEK1, CLSPN, DNA2, EXO1, H2AX, H2BC1, H2BC11, H2BC12, H2BC12L, H2BC13, H2BC14, H2BC15, H2BC17, H2BC21, H2BC26, H2BC3, H2BC4, H2BC5, H2BC9, H3-4, H4C1, HERC2, HUS1, KAT5, MDC1, MRE11, NBN, NSD2, PIAS4, PPP4C, PPP4R2, RAD1, RAD17, RAD50, RAD9A, RAD9B, RBBP8, RFC2, RFC3, RFC4, RFC5, RHNO1, RMI1, RMI2, RNF168, RNF4, RNF8, RPA1, RPA2, RPA3, RPS27A, SIRT6, SUMO2, TIMELESS, TIPIN, TOP3A, TOPBP1, TP53BP1, UBA52, UBB, UBC, UBE2I, UBE2N, UBE2V2, UIMC1, WRN